MNXR147954: site-specific DNA-methyltransferase (cytosine-N(4)-specific)

Reaction: S-adenosyl-L-homocysteine (MNXM1102167) + H(+) (MNXM1) + an N4-methylcytosine in DNA (MNXM739898) = S-adenosyl-L-methionine (MNXM1363767) + a cytosine in DNA (MNXM726894)
Mass and charge balanced.
Compounds:
- S-adenosyl-L-homocysteine (MNXM1102167; chebi:57856), C14H20N6O5S, charge 0, SMILES NC1=NC=NC2=C1N=CN2[C@@H]1O[C@H](CSCC[C@H]([NH3+])C(=O)[O-])[C@@H](O)[C@H]1O
- H(+) (MNXM1; mnx:PROTON), H, charge 1, SMILES [H+]
- an N4-methylcytosine in DNA (MNXM739898; metacycM:DNA-N4-Methylcytosine), C10H13N3O10P2*2, charge -2, SMILES [*]OP(=O)([O-])OC[C@H]1O[C@@H](N2C=CC(NC)=NC2=O)C[C@@H]1OP(=O)([O-])O[*]
- S-adenosyl-L-methionine (MNXM1363767; chebi:59789), C15H23N6O5S, charge 1, SMILES C[S+](CC[C@H]([NH3+])C(=O)[O-])C[C@H]1O[C@@H](N2C=NC3=C2N=CN=C3N)[C@H](O)[C@@H]1O
- a cytosine in DNA (MNXM726894; metacycM:DNA-Cytosines), C9H11N3O10P2*2, charge -2, SMILES [*]OP(=O)([O-])OC[C@H]1O[C@@H](N2C=CC(N)=NC2=O)C[C@@H]1OP(=O)([O-])O[*]
EC numbers: 2.1.1.113 (site-specific DNA-methyltransferase (cytosine-N(4)-specific))

The same reaction in each source database:
- MetaCyc 2.1.1.113-RXN: S-adenosyl-L-methionine + a cytosine in DNA => S-adenosyl-L-homocysteine + an N4-methylcytosine in DNA + H+
